MNXR120343: reaction in the MetaNetX namespace

Reaction: 20-hydroxy-13-14 epoxy-prefusarin (MNXM147749) + NADP(+) (MNXM5) + H2O (WATER) = 20-hydroxy-prefusarin (MNXM147752) + H(+) (MNXM1) + O2 (MNXM735438) + NADPH (MNXM738702)
Mass and charge balanced.
EC numbers: 1.14.13

The same reaction in each source database:
- MetaCyc RXN-16741: 20-hydroxy-prefusarin + NADPH + H+ + dioxygen => 20-hydroxy-13-14 epoxy-prefusarin + NADP+ + H2O
- ModelSEED rxn45776: NADPH + O2 + H+ + 20-hydroxy-prefusarin = H2O + NADP + 20-hydroxy-13-14 epoxy-prefusarin
